PGI1 (SGD:S000000400)
GO-CAM causal activity model. Organism: Saccharomyces cerevisiae S288C.

Annotated activities:
- PGI1 has glucose-6-phosphate isomerase activity [mutant phenotype: PMID 3007940]
- PGI1 acts in gluconeogenesis [mutant phenotype: PMID 3020369]
- PGI1 acts in glycolytic process [mutant phenotype: PMID 3007940]
Other statements:
- PGI1 (located in mitochondrion) [high throughput direct assay: PMID 24769239]
- PGI1 (located in plasma membrane) [high throughput direct assay: PMID 16622836]